Cxcl13 (MGI:MGI:1888499)
GO-CAM causal activity model. Organism: Mus musculus.

Annotated activities:
- Cxcl13 acts causally upstream of or within lymph node development [mutant phenotype: PMID 12732660]
Other statements:
- Cxcl13 (located in extracellular region) [direct assay: PMID 23460747]